Mapkapk2 (MAP kinase-activated protein kinase 2)
Mus musculus, PhosphoSitePlus kinase-substrate dataset

Notation: residue and position, then seven residues on each side, with modifiable residues in lower case

Substrates (17):
- Cebpb (CCAAT/enhancer binding protein beta): T188 sSssPPGtPSPADAK (in vivo and in vitro)
- Creb1 (cAMP responsive element binding protein 1): S119 EILsRRPsyRkILND in pKID (in vitro, human kinase)
- Grm5 (glutamate receptor, metabotropic 5): S1158 LVALtPPsPFRDSVD in GluR_Homer-bdg (in vitro, human kinase)
- Hif3a (hypoxia inducible factor 3, alpha subunit): S184 HFSLRMKsTLtSRGR (in vivo, human kinase)
- Hnrnpa0 (heterogeneous nuclear ribonucleoprotein A0): S84 VELKRAVsREDsARP (in vivo and in vitro)
- Hspb1 (heat shock protein family B (small) member 1): S15 FsLLrsPsWEPFRDW (in vitro); S86 RALNRQLssGVsEIR (in vitro, human kinase); S15 FsLLrsPsWEPFRDW (in vitro, human kinase)
- Krt20 (keratin 20): S13 QSFHRsLsSSsQGPA (in vivo, human kinase)
- Lpcat2 (lysophosphatidylcholine acyltransferase 2): S34 PMVPRQAsFFPPPVP (in vivo, human kinase)
- Lsp1 (lymphocyte specific 1): S195 KLADRTEsLNRsIKK in Caldesmon (in vitro, human kinase); S243 PKLsRQPsIELPsMA in Caldesmon (in vitro, human kinase)
- Mrtfa (myocardin related transcription factor A): S371 SGLARQssTALAAKP (in vivo, human kinase); S351 PTPSRsLstsSsPsS (in vivo, human kinase)
- Ncf1 (neutrophil cytosolic factor 1): S329 QDtYRRNsVRFLQQR in NECFESHC (in vivo and in vitro, human kinase)
- Rbm7 (RNA binding motif protein 7): S136 QMVQRSFssPEDYQR (in vitro, human kinase)
- Ripk1 (receptor (TNFRSF)-interacting serine-threonine kinase 1): S336 LPPsRsNsEQPGSLH (in vivo and in vitro); S321 PVLQRMFsLQHDCVP (in vivo and in vitro); S336 LPPsRsNsEQPGSLH (in vivo, human kinase); S321 PVLQRMFsLQHDCVP (in vivo and in vitro, human kinase)
- Rps6ka3 (ribosomal protein S6 kinase A3): S227 DHEKKAysFCGtVEy in Pkinase (in vitro, human kinase); S386 HQLFRGFsFVAITSD in Pkinase_C (in vitro, human kinase)
- Tfcp2l1 (transcription factor CP2-like 1): S393 LPQKQDDsGDNsLCV (in vivo); S397 QDDsGDNsLCVyHAI (in vivo); S393 LPQKQDDsGDNsLCV (in vitro, human kinase); S397 QDDsGDNsLCVyHAI (in vitro, human kinase)
- Ube2j1 (ubiquitin-conjugating enzyme E2J 1): S184 KELARQIsFKAEVNS (in vivo and in vitro)
- Zfp36 (zinc finger protein 36): T249 CPSCRRsttPStIWG (in vitro); S316 LPIFNRIsVsE____ (in vivo and in vitro); S52 RLTGRSTsLVEGRsC (in vivo and in vitro); S176 QPHVLRQsIsFsGLP (in vitro); S264 PLGGLARsPsAHsLG (in vitro); S178 HVLRQsIsFsGLPsG (in vivo and in vitro); S58 TsLVEGRsCGWVPPP (in vitro); S266 GGLARsPsAHsLGsD (in vitro); S85 ELsPsPtsPtATPTT (in vivo); T84 PELsPsPtsPtATPT (in vivo); S105 TELCRTYsESGRCRY in zf-CCCH (in vitro); T250 PSCRRsttPStIWGP (in vivo and in vitro); S52 RLTGRSTsLVEGRsC (in vitro, human kinase); S178 HVLRQsIsFsGLPsG (in vitro, human kinase)
